Ortholog: protein ECT2
KEGG ortholog K20704
Symbol: ECT2, ARHGEF31

Functional classification
* KEGG Orthology (KO) > Brite Hierarchies > Protein families: genetic information processing > Membrane trafficking
* Membrane trafficking > Others > Rho GTPase associated proteins > Rho guanine nucleotide exchange factors (GEFs)

Genes in model organisms
* Homo sapiens (human): ECT2
* Mus musculus (house mouse): Ect2
* Drosophila melanogaster (fruit fly): 3L:complement(7896109..>7911954) pbl
* Caenorhabditis elegans (nematode): ect-2
* Rattus norvegicus (rat): Ect2
* Danio rerio (zebrafish): ect2

Cross-references
* GO: 0005089

References
* Tatsumoto T et al. Human ECT2 is an exchange factor for Rho GTPases, phosphorylated in G2/M phases, and involved in cytokinesis. J Cell Biol 147:921-8 (1999) PMID:10579713
